IPA Disease and Functions analysis of the RNA sequencing data for genes associated with proliferation of lung cancer cell lines
Differential Molecular Transcriptomics and Underlying Biological Pathways between Smokers Lung Cancer (Small Cell Lung Carcinoma) in Comparison to Healthy Human Lung Cells. Brent Lake, et al. Comput Mol Biosci. 2025 Jun;15(2). PMC12674675, F3

IPA Disease and Functions analysis of the RNA sequencing data for genes associated with proliferation of lung cancer cell lines. This pathway is overlayed with IL-13, UVB-Induced MAPK, HOTAIR Regulatory pathway, EIF2 and VEGF signaling canonical pathways. The expression data of each gene determines versus its known function determines whether it increases or decreases cell proliferation (Table 6 and Table 7). This pathway has an activation z-score of −1.103

Candidate Homo sapiens genes, from OCR of the figure and alias matching: CNOT3, EEF1A2, ENO1, COPB2, FOXO3, FZD9, CP, GAPDH, TUSC1, SIK1, TP53, PIK3R1, HOTAIR
